# dynactin complex
Organism: Saccharomyces cerevisiae S288C
Source: CYC2008 curated catalogue

Subunits:
1. ARP1
2. ARP10
3. JNM1
4. NIP100

Method: Affinity Capture-Western,Two-hybrid
References: PMID 16291862